Fructose metabolism in Bos taurus (Bovine)

Class: Carbohydrate metabolism

Member: Fructose-bisphosphate aldolase B, gene ALDOB, UniProt Q3T0S5, EC 4.1.2.13
  beta-D-fructose 1,6-bisphosphate <=> D-glyceraldehyde 3-phosphate + dihydroxyacetone phosphate [RHEA:14729]
  beta-D-fructose 1-phosphate <=> D-glyceraldehyde + dihydroxyacetone phosphate [RHEA:30851]
  Location: Cytoplasm, cytosol. Cytoplasm, cytoskeleton, microtubule organizing center, centrosome, centriolar satellite
  Evidence for the pathway: by similarity
